Reaction: H(+) (MNXM1) [side 1] + ADP (MNXM40333) [side 1] + apramycin (MNXM42435) [side 2] + phosphate (MNXM9) [side 1] = ATP (MNXM3) [side 1] + apramycin (MNXM42435) [side 1] + H2O (WATER) [side 1]
Mass and charge balanced. Transport between compartments.
Compounds:
- H(+) (MNXM1; mnx:PROTON), H, charge 1, SMILES [H+]
- ADP (MNXM40333; chebi:456216), C10H12N5O10P2, charge -3, SMILES NC1=NC=NC2=C1N=CN2[C@@H]1O[C@H](COP(=O)([O-])OP(=O)([O-])[O-])[C@@H](O)[C@H]1O
- apramycin (MNXM42435; chebi:2790), C21H41N5O11, charge 0, SMILES CN[C@@H]1[C@@H](O[C@H]2O[C@H](CO)[C@@H](N)[C@H](O)[C@H]2O)O[C@H]2C[C@@H](N)[C@@H](O[C@H]3[C@H](O)[C@@H](O)[C@H](N)C[C@@H]3N)O[C@@H]2[C@@H]1O
- phosphate (MNXM9; chebi:43474), HO4P, charge -2, SMILES [H]OP(=O)([O-])[O-]
- ATP (MNXM3; chebi:30616), C10H12N5O13P3, charge -4, SMILES NC1=NC=NC2=C1N=CN2[C@@H]1O[C@H](COP(=O)([O-])OP(=O)([O-])OP(=O)([O-])[O-])[C@@H](O)[C@H]1O
- H2O (WATER; mnx:WATER), H2O, charge 0, SMILES [H]O[H]

The same reaction in each source database:
- ModelSEED: H2O [inside] + ATP [inside] + Apramycin [inside] = ADP [inside] + Phosphate [inside] + H+ [inside] + Apramycin [outside]

Names: xenobiotic-transporting ATPase; 3.6.3.44-RXN.ce.metaexp.CPD-14157_CPD-14157; ATP phosphohydrolase (steroid-exporting); ATP phosphohydrolase (xenobiotic-exporting); MDR protein; P-glycoprotein; PDR protein; multidrug-resistance protein; pleiotropic-drug-resistance protein; steroid-transporting ATPase
EC numbers: 3.6.3.44 (Transferred entry: 7.6.2.2)
Source identifiers: ModelSEED rxn18800
MetaNetX MNXR175102
